HEXIM1 (HEXIM P-TEFb complex subunit 1)
Homo sapiens, OmniPath curated transcription factor targets

Targets, with the resources that list them (2):
- CCND1 (cyclin D1): TRRUST; PMID 18757415
- VEGFA (vascular endothelial growth factor A): TRRUST; PMID 20453883
